ATP-dependent (S)-NAD(P)H-hydrate dehydratase (gene CARKD, UniProt Q8IW45, HMDBP11863, locus 13q34); also called ATP-dependent NAD(P)HX dehydratase, Carbohydrate kinase domain-containing protein

Organism: Homo sapiens
EC: 4.2.1.93
Specific function: Catalyzes the dehydration of the S-form of NAD(P)HX at the expense of ATP, which is converted to ADP. Together with NAD(P)HX epimerase, which catalyzes the epimerization of the S- and R-forms, the enzyme allows the repair of both epimers of NAD(P)HX, a damaged form of NAD(P)H that is a result of enzymatic or heat-dependent hydration (By similarity).
Domains: Carb_kinase (PF01256)

Reactions:
Adenosine triphosphate + (6S)-6-beta-hydroxy-1,4,5,6-tetrahydronicotinamide-adenine dinucleotide = ADP+Phosphate + NADH (experimental data)
Adenosine triphosphate + (6S)-6-beta-hydroxy-1,4,5,6-tetrahydronicotinamide-adenine dinucleotide phosphate = ADP+Phosphate + NADPH (experimental data)

Associated metabolites:
Adenosine triphosphate; ADP; Phosphate; NADH; NADPH

Gene Ontology:
Cellular component: mitochondrion
Molecular function: ATP binding; ATP-dependent NAD(P)H-hydrate dehydratase activity